One subsystem of OptFlux repository model iRsp1095, a genome-scale metabolic model of an organism that the file does not name: 1 reaction.

1. putative 5-formyltetrahydrofolate cyclo-ligase
   5-Formyltetrahydrofolate + ATP => 5,10-Methenyltetrahydrofolate + Orthophosphate + ADP  (cytosol)

Subsystem: One carbon pool by folate